Pathway: enterobacterial common antigen biosynthesis
Organism: Yersinia pestis

Class: Bacterial outer membrane biogenesis

Member: Undecaprenyl-phosphate alpha-N-acetylglucosaminyl 1-phosphate transferase, gene wecA (YPO3866), UniProt Q8ZAE1, EC 2.7.8.33
  di-trans,octa-cis-undecaprenyl phosphate + UDP-N-acetyl-alpha-D-glucosamine = N-acetyl-alpha-D-glucosaminyl-di-trans,octa-cis-undecaprenyl diphosphate + UMP [RHEA:28090]
  Cofactors: Mg(2+), Mn(2+)
  Location: Cell inner membrane; Multi-pass membrane protein
  Evidence for the pathway: by sequence model
Member: UDP-N-acetylglucosamine 2-epimerase, gene wecB (YPO3864), UniProt Q8ZAE3, EC 5.1.3.14
  UDP-N-acetyl-alpha-D-glucosamine = UDP-N-acetyl-alpha-D-mannosamine [RHEA:17213]
  Location: Cytoplasm
  Evidence for the pathway: by sequence model
Member: UDP-N-acetyl-D-mannosamine dehydrogenase, gene wecC (YPO3863), UniProt Q8ZAE4, EC 1.1.1.336
  UDP-N-acetyl-alpha-D-mannosamine + 2 NAD(+) + H2O = UDP-N-acetyl-alpha-D-mannosaminouronate + 2 NADH + 3 H(+) [RHEA:25780]
  Evidence for the pathway: by sequence model
Member: TDP-N-acetylfucosamine:lipid II N-acetylfucosaminyltransferase, gene wecF (YPO3857), UniProt Q8ZAF0, EC 2.4.1.325
  beta-D-ManNAcA-(1->4)-alpha-D-GlcNAc-di-trans,octa-cis-undecaprenyl diphosphate + dTDP-4-acetamido-4,6-dideoxy-alpha-D-galactose = alpha-D-FucNAc4-(1->4)-beta-D-ManNAcA-(1->4)-D-GlcNAc-undecaprenyl diphosphate + dTDP + H(+) [RHEA:28759]
  Location: Cell inner membrane; Peripheral membrane protein
  Function: Catalyzes the synthesis of Und-PP-GlcNAc-ManNAcA-Fuc4NAc (Lipid III), the third lipid-linked intermediate involved in ECA synthesis.
  Evidence for the pathway: by sequence model
Member: UDP-N-acetyl-D-mannosaminuronic acid transferase, gene wecG (YPO3855), UniProt Q8ZAF2, EC 2.4.1.180
  UDP-N-acetyl-alpha-D-mannosaminouronate + N-acetyl-alpha-D-glucosaminyl-di-trans,octa-cis-undecaprenyl diphosphate = beta-D-ManNAcA-(1->4)-alpha-D-GlcNAc-di-trans,octa-cis-undecaprenyl diphosphate + UDP + H(+) [RHEA:28366]
  Evidence for the pathway: by sequence model
Member: Probable ECA polymerase, gene wzyE (YPO3856), UniProt Q8ZAF1
  Location: Cell inner membrane; Multi-pass membrane protein
  Function: Probably involved in the polymerization of enterobacterial common antigen (ECA) trisaccharide repeat units.
  Evidence for the pathway: by sequence model
